Relations of Homo sapiens KCNS2 in Comparative Toxicogenomics Database, through Pathway Commons

KCNS2 is affected by 2,2',5,5'-tetrachlorobiphenyl [PMID 36804509]; S-(1,2-dichlorovinyl)-L-cysteine [PMID 35811015]; benzo[a]pyrene [PMID 27901495]; bisphenol A [PMID 25181051, 27685785, 32156529]; cisplatin [PMID 27392435]; disodium selenite [PMID 18175754]; doxorubicin [PMID 29803840]; lead(0) [PMID 28903495]; lipopolysaccharide [PMID 35811015]; valproic acid [PMID 29154799].